L-serine biosynthesis in Bordetella pertussis (strain Tohama I / ATCC BAA-589 / NCTC 13251)

Class: Amino-acid biosynthesis

Sub-pathway: L-serine from 3-phospho-D-glycerate
Step 2 of 3: Phosphoserine aminotransferase, gene serC (BP0945), UniProt Q7VZG4, EC 2.6.1.52
  O-phospho-L-serine + 2-oxoglutarate = 3-phosphooxypyruvate + L-glutamate [RHEA:14329]
  4-(phosphooxy)-L-threonine + 2-oxoglutarate = (R)-3-hydroxy-2-oxo-4-phosphooxybutanoate + L-glutamate [RHEA:16573]
  Cofactors: pyridoxal 5'-phosphate
  Location: Cytoplasm
  Evidence for the pathway: by sequence model
